MNXR121482: reaction in the MetaNetX namespace

Reaction: 2-[(2'-methylsulfanyl)hexyl]maleate (MNXM164092) + 2 H(+) (MNXM1) + H2O (WATER) = 2-(6'-Methylthio)hexylmalic acid (MNXM5449)
Mass and charge balanced.
Compounds:
- 2-[(2'-methylsulfanyl)hexyl]maleate (MNXM164092; metacycM:CPD-19480), C11H16O4S, charge -2, SMILES CSCCCCCC/C(=C/C(=O)[O-])C(=O)[O-]
- H(+) (MNXM1; mnx:PROTON), H, charge 1, SMILES [H+]
- H2O (WATER; mnx:WATER), H2O, charge 0, SMILES [H]O[H]
- 2-(6'-Methylthio)hexylmalic acid (MNXM5449; chebi:80972), C11H20O5S, charge 0, SMILES CSCCCCCCC(O)(CC(=O)O)C(=O)O

The same reaction in each source database:
- MetaCyc RXN-18190: 2-[(6'-methylsulfanyl)hexyl]malate <=> 2-[(2'-methylsulfanyl)hexyl]maleate + H2O
- ModelSEED rxn44914: 2-(6'-Methylthio)hexylmalate = H2O + 2-[(2'-methylsulfanyl)hexyl]maleate
